Carbon Disulfide
Danio rerio, Comparative Toxicogenomics Database, MeSH D002246

Carbon Disulfide results in increased expression of mRNA:
- col2a1a, tbxta (PMID 16797628)

Carbon Disulfide affects the expression of mRNA:
- myod1 (PMID 16797628)
